# NikR regulon

Organism: Geobacter metallireducens GS-15
Source: RegPrecise 3
Regulator type: Transcription factor
Regulation mode: repressor
Size: 3 genes in 1 operons
Method: comparative genomics reconstruction; positions are relative to the first gene's start codon

Regulated operons:
Operon nikMN-nikQ-nikO
  Site: GTGTTAC-(13)-GTAACAC at -62 (score 7.7)
  nikMN (Gmet_2441): Substrate-specific component NikM of nickel ECF transporter / Additional substrate-specific component NikN of nickel ECF transporter
  nikQ (Gmet_2440): Transmembrane component NikQ of energizing module of nickel ECF transporter
  nikO (Gmet_2439): ATPase component NikO of energizing module of nickel ECF transporter

Biological process: Nickel homeostasis
Effector: Nickel ion, (Ni2+)
Regulator family: NikR
Regulator locus tag: Gmet_0494
Regulog: NikR - Desulfuromonadales
